CCR4 (chemokine (C-C motif) receptor 4)
Signalling relations curated in SPIKE. Organism: Homo sapiens.

Member of: Rhodopsin-gamma (family)
Interacts with: CNOT9 (IP) [PMID 17452450]; CNOT12 (IP) [PMID 17452450]; CHAF1B (IP) [PMID 17452450]; CNOT1 (IP) [PMID 17452450]; CNOT2 (IP) [PMID 17452450]; CNOT3 (IP) [PMID 17452450]